Organism: Homo sapiens
Source: Vesiclepedia, vesicle

Members (10278):
GNL3L, GNLY, GNMT, GNPDA1, GNPDA2, GNPNAT1, GNPTG, GNRH2, GNS, GOLGA1, GOLGA2, GOLGA3, GOLGA4, GOLGA5, GOLGA7, GOLGA8A, GOLGA8J, GOLGB1, GOLIM4, GOLM1, GOLM2, GOLPH3, GOLPH3L, GOLT1A, GOLT1B, GON4L, GOPC, GORAB, GORASP2, GOSR1, GOT1, GOT1L1, GOT2, GP1BA, GP1BB, GP2, GP5, GP6, GP9, GPA33, GPANK1, GPAT3, GPATCH1, GPATCH11, GPATCH2, GPATCH8, GPC1, GPC2, GPC3, GPC4
GPC5, GPC6, GPCPD1, GPD1, GPD1L, GPD2, GPHN, GPI, GPLD1, GPM6A, GPM6B, GPN1, GPN2, GPN3, GPNMB, GPR101, GPR107, GPR108, GPR119, GPR135, GPR137, GPR150, GPR155, GPR157, GPR158, GPR160, GPR162, GPR171, GPR176, GPR179, GPR183, GPR19, GPR20, GPR35, GPR45, GPR75, GPR78, GPR84, GPR89A, GPRASP1, GPRASP3, GPRC5A, GPRC5B, GPRC5C, GPRIN1, GPRIN2, GPRIN3, GPS1, GPS2, GPSM1
GPSM3, GPT, GPT2, GPX1, GPX3, GPX4, GPX5, GRAMD1C, GRAMD2B, GRAMD4, GRB14, GRB2, GRB7, GREB1, GREB1L, GREM1, GRHPR, GRID1, GRID2, GRIK3, GRIK4, GRIK5, GRIN1, GRIN2C, GRIN3B, GRIP1, GRIP2, GRIPAP1, GRK1, GRK2, GRK4, GRK5, GRK6, GRM1, GRM2, GRM3, GRM6, GRM7, GRM8, GRN, GRPEL1, GRSF1, GRTP1, GRWD1, GSAP, GSC2, GSDMA, GSDMD, GSDME, GSE1
GSG1, GSG1L, GSK3A, GSK3B, GSN, GSPT1, GSPT2, GSR, GSS, GSTA1, GSTA2, GSTA3, GSTA5, GSTCD, GSTK1, GSTM1, GSTM2, GSTM3, GSTM4, GSTM5, GSTO1, GSTO2, GSTP1, GSTT1, GSTT2, GSTT2B, GSTZ1, GSX1, GSX2, GTF2A2, GTF2B, GTF2H1, GTF2I, GTF2IRD1, GTF2IRD2, GTF2IRD2B, GTF3C1, GTF3C2, GTF3C4, GTF3C5, GTPBP1, GTPBP2, GTPBP4, GTSE1, GUCA2A, GUCA2B, GUCY1A2, GUCY1B1, GUCY2C, GUCY2D
GUCY2F, GULP1, GUSB, GYG1, GYPA, GYPC, GYS1, GYS2, GZMA, GZMB, GZMK, GZMM, H1-0, H1-1, H1-10, H1-2, H1-3, H1-4, H1-5, H1-6, H1-7, H1-8, H2AC1, H2AC12, H2AC14, H2AC15, H2AC18, H2AC20, H2AC21, H2AC25, H2AC4, H2AC6, H2AC7, H2AJ, H2AX, H2AZ1, H2AZ2, H2BC1, H2BC11, H2BC12, H2BC13, H2BC14, H2BC15, H2BC17, H2BC18, H2BC20P, H2BC21, H2BC26, H2BC3, H2BC5
H2BC7, H2BC9, H2BW2, H3-3A, H3-4, H3-5, H3C11, H3C15, H4C4, H4C7, H6PD, HAAO, HABP2, HABP4, HACD1, HACD2, HACD3, HACL1, HADH, HADHA, HADHB, HAGH, HAL, HAO1, HAO2, HAP1, HAPLN1, HAPLN3, HAPLN4, HARS1, HARS2, HAS1, HAS3, HASPIN, HAT1, HAUS5, HAVCR1, HAVCR2, HBA2, HBB, HBD, HBE1, HBG1, HBG2, HBM, HBS1L, HBZ, HCAR2, HCCS, HCFC1
HCFC2, HCK, HCLS1, HCN1, HCN3, HCST, HDAC1, HDAC11, HDAC2, HDAC3, HDAC4, HDAC5, HDAC6, HDAC7, HDAC9, HDC, HDDC2, HDDC3, HDGF, HDGFL3, HDHD2, HDHD3, HDHD5, HDLBP, HDX, HEATR1, HEATR3, HEATR4, HEATR5A, HEATR5B, HEATR6, HEATR9, HEBP1, HEBP2, HECTD1, HECTD2, HECTD3, HECTD4, HECW2, HEG1, HELLS, HELQ, HELZ, HEMGN, HEPH, HERC1, HERC2, HERC3, HERC4, HERC5
HES1, HES3, HES7, HEXA, HEXB, HEXIM2, HGD, HGF, HGFAC, HGH1, HGS, HGSNAT, HHIP, HIBADH, HIBCH, HIC1, HIC2, HID1, HIF1A, HIF3A, HIGD1B, HIGD2A, HIKESHI, HINT1, HINT3, HIP1, HIP1R, HIPK2, HIRIP3, HIVEP1, HIVEP2, HIVEP3, HJURP, HJV, HK1, HK2, HK3, HKDC1, HLA-A, HLA-B, HLA-C, HLA-DMB, HLA-DOA, HLA-DOB, HLA-DPA1, HLA-DPB1, HLA-DQA1, HLA-DQA2, HLA-DQB1, HLA-DQB2
HLA-DRA, HLA-DRB1, HLA-DRB3, HLA-DRB4, HLA-DRB5, HLA-E, HLA-F, HLA-G, HLA-H, HLTF, HM13, HMBS, HMCN1, HMGA1, HMGA2, HMGB1, HMGB1P1, HMGB2, HMGB3, HMGCL, HMGCR, HMGCS1, HMGCS2, HMGN1, HMGN2, HMGN3, HMGXB3, HMMR, HMOX1, HMOX2, HMSD, HNF1A, HNF4A, HNMT, HNRNPA0, HNRNPA1, HNRNPA1L2, HNRNPA2B1, HNRNPA3, HNRNPAB, HNRNPC, HNRNPCL1, HNRNPD, HNRNPDL, HNRNPF, HNRNPH1, HNRNPH2, HNRNPH3, HNRNPK, HNRNPL
HNRNPLL, HNRNPM, HNRNPR, HNRNPU, HNRNPUL1, HNRNPUL2, HOGA1, HOMER1, HOMER3, HOOK1, HOOK3, HOPX, HOXA10, HOXA11, HOXA4, HOXB3, HOXC10, HOXC13, HOXC5, HOXD11, HOXD13, HOXD9, HP, HP1BP3, HPCA, HPCAL1, HPCAL4, HPD, HPDL, HPGD, HPN, HPR, HPRT1, HPS3, HPS6, HPSE, HPX, HRAS, HRG, HRH4, HRNR, HS1BP3, HS2ST1, HS3ST6, HS6ST1, HS6ST2, HSD11B1, HSD11B2, HSD17B10, HSD17B11
HSD17B12, HSD17B2, HSD17B4, HSD17B6, HSD17B7, HSDL1, HSDL2, HSF1, HSF5, HSFX2, HSH2D, HSP90AA1, HSP90AA2P, HSP90AA4P, HSP90AA5P, HSP90AB1, HSP90AB2P, HSP90AB3P, HSP90B1, HSPA12A, HSPA12B, HSPA13, HSPA14, HSPA1A, HSPA1B, HSPA1L, HSPA2, HSPA4, HSPA4L, HSPA5, HSPA6, HSPA7, HSPA8, HSPA9, HSPB1, HSPB8, HSPBP1, HSPD1, HSPE1, HSPG2, HSPH1, HTATIP2, HTATSF1, HTR1E, HTR2A, HTR2B, HTR6, HTRA1, HTRA2, HTT
HUNK, HUWE1, HVCN1, HYAL1, HYAL2, HYAL3, HYCC1, HYDIN, HYI, HYOU1, HYPK, IAH1, IARS1, IARS2, IBTK, ICA1, ICA1L, ICAM1, ICAM2, ICAM3, ICAM5, ICOS, ICOSLG, IDE, IDH1, IDH2, IDH3A, IDH3B, IDH3G, IDI1, IDI2, IDNK, IDO2, IDUA, IER3IP1, IER5, IFFO1, IFFO2, IFI16, IFI27L2, IFI30, IFI35, IFI44, IFI44L, IFIH1, IFIT1, IFIT3, IFIT5, IFITM1, IFITM2
IFITM3, IFNA13, IFNA2, IFNAR2, IFNG, IFNGR1, IFNGR2, IFNL2, IFRD1, IFT122, IFT140, IFT172, IFT25, IFT27, IFT46, IFT52, IFT56, IFT57, IFT70B, IFT74, IFT80, IFT81, IFT88, IGF1R, IGF2, IGF2BP1, IGF2BP2, IGF2BP3, IGF2R, IGFALS, IGFBP1, IGFBP2, IGFBP3, IGFBP4, IGFBP6, IGFBP7, IGFBPL1, IGFL1, IGFLR1, IGFN1, IGHA1, IGHA2, IGHG1, IGHG2, IGHG3, IGHG4, IGHM, IGHMBP2, IGHV3-11, IGHV3-7
IGHV4-31, IGKC, IGKV1-5, IGKV2-24, IGKV3-20, IGKV3D-15, IGKV4-1, IGLC1, IGLC2, IGLC3, IGLL5, IGLV1-40, IGLV1-44, IGLV2-11, IGLV3-21, IGLV4-3, IGSF1, IGSF10, IGSF21, IGSF3, IGSF6, IGSF8, IGSF9, IHH, IHO1, IK, IKBKB, IKBKG, IKZF1, IKZF2, IKZF5, IL10, IL10RA, IL10RB, IL11, IL11RA, IL12RB1, IL13, IL13RA1, IL15, IL15RA, IL16, IL17B, IL17RC, IL17RD, IL18, IL18BP, IL18R1, IL19, IL1A
IL1RAP, IL1RAPL1, IL1RAPL2, IL1RL2, IL1RN, IL22, IL22RA1, IL23A, IL25, IL26, IL27RA, IL2RA, IL2RG, IL3, IL32, IL33, IL34, IL36A, IL36G, IL37, IL4, IL4I1, IL4R, IL5, IL6, IL6ST, IL7, IL9, ILDR1, ILDR2, ILF2, ILF3, ILK, ILKAP, ILVBL, IMMT, IMP3, IMPA1, IMPA2, IMPDH1, IMPDH2, IMPG2, INA, INCENP, INF2, INHBA, INHBB, INHBE, INO80, INO80B
INPP1, INPP4A, INPP4B, INPP5A, INPP5B, INPP5D, INPP5E, INPP5J, INPPL1, INS, INSL3, INSM1, INSM2, INSR, INSRR, INSYN1, INSYN2A, INSYN2B, INTS1, INTS11, INTS12, INTS3, INTS4, INTS6, INTS7, INTU, INVS, IP6K1, IP6K2, IP6K3, IPCEF1, IPO11, IPO13, IPO4, IPO5, IPO7, IPO8, IPO9, IPP, IPPK, IQCA1, IQCB1, IQCC, IQCE, IQCF6, IQCG, IQCH, IQCN, IQGAP1, IQGAP2
IQGAP3, IQSEC1, IQSEC2, IRAG2, IRAK1, IRAK1BP1, IREB2, IRF2BP1, IRF4, IRF5, IRF6, IRF8, IRGM, IRGQ, IRS1, IRS2, IRS4, ISG15, ISG20, ISLR, ISM2, ISOC1, ISOC2, IST1, ISX, ISY1, ISYNA1, ITCH, ITFG1, ITFG2, ITGA1, ITGA10, ITGA11, ITGA2, ITGA2B, ITGA3, ITGA4, ITGA5, ITGA6, ITGA7, ITGA9, ITGAD, ITGAE, ITGAL, ITGAM, ITGAV, ITGAX, ITGB1, ITGB1BP1, ITGB1BP2
ITGB2, ITGB3, ITGB4, ITGB5, ITGB6, ITGB7, ITGB8, ITIH1, ITIH2, ITIH3, ITIH4, ITIH5, ITK, ITLN1, ITLN2, ITM2B, ITM2C, ITPA, ITPK1, ITPKA, ITPKB, ITPKC, ITPR1, ITPR2, ITPR3, ITPRID1, ITPRID2, ITPRIPL2, ITSN1, ITSN2, IVD, IVL, IWS1, JADE2, JAG1, JAK1, JAK2, JAK3, JAKMIP1, JAM2, JAM3, JARID2, JCAD, JCHAIN, JPH2, JPH3, JPT1, JPT2, JUP, KALRN
KANK1, KANK2, KANK3, KANK4, KARS1, KAT14, KAT2A, KATNAL1, KATNAL2, KATNB1, KATNIP, KBTBD11, KBTBD12, KBTBD3, KBTBD6, KCMF1, KCNA2, KCNA4, KCNAB1, KCNAB2, KCNAB3, KCNC2, KCNC3, KCND1, KCND2, KCNG2, KCNH3, KCNH4, KCNH6, KCNIP1, KCNIP2, KCNIP3, KCNJ1, KCNJ14, KCNJ18, KCNJ2, KCNJ5, KCNJ6, KCNJ8, KCNK13, KCNK17, KCNK3, KCNK5, KCNMA1, KCNMB3, KCNN2, KCNN3, KCNN4, KCNQ2, KCNQ3
KCNQ5, KCNRG, KCNS1, KCNT1, KCP, KCT2, KCTD1, KCTD12, KCTD14, KCTD18, KCTD2, KCTD21, KCTD3, KCTD8, KDELR1, KDELR2, KDELR3, KDM1A, KDM2B, KDM3B, KDM4B, KDM4C, KDM4D, KDM5A, KDM5C, KDM5D, KDM6A, KDM6B, KDM7A, KEAP1, KHDRBS1, KHDRBS2, KHDRBS3, KHK, KHNYN, KHSRP, KIAA0232, KIAA0319, KIAA0319L, KIAA0586, KIAA0930, KIAA1210, KIAA1217, KIAA1549, KIAA1614, KIAA1671, KIAA1958, KIAA2013, KICS2, KIDINS220
KIF11, KIF12, KIF13A, KIF13B, KIF14, KIF15, KIF16B, KIF18A, KIF18B, KIF19, KIF1A, KIF1B, KIF1C, KIF20A, KIF20B, KIF21A, KIF21B, KIF23, KIF24, KIF25, KIF26A, KIF26B, KIF27, KIF2A, KIF2B, KIF3A, KIF3B, KIF3C, KIF4A, KIF4B, KIF5A, KIF5B, KIF5C, KIF6, KIF7, KIF9, KIFAP3, KIFBP, KIFC1, KIFC2, KIFC3, KIR3DS1, KIRREL1, KIRREL3, KL, KLC1, KLC2, KLC3, KLC4, KLF10
KLF11, KLF16, KLF3, KLF5, KLHDC10, KLHDC7A, KLHDC8B, KLHL11, KLHL13, KLHL14, KLHL17, KLHL20, KLHL22, KLHL24, KLHL25, KLHL26, KLHL29, KLHL32, KLHL35, KLHL6, KLHL7, KLHL8, KLK1, KLK10, KLK11, KLK12, KLK13, KLK14, KLK2, KLK3, KLK5, KLK6, KLK7, KLK8, KLKB1, KLRB1, KLRF1, KLRG2, KMO, KMT2A, KMT2B, KMT2C, KMT2D, KMT2E, KMT5A, KMT5B, KNDC1, KNG1, KNL1, KNTC1
KPLCE, KPNA1, KPNA2, KPNA3, KPNA4, KPNA5, KPNA6, KPNB1, KPRP, KRAS, KRBA1, KRCC1, KREMEN1, KRIT1, KRR1, KRT1, KRT10, KRT12, KRT13, KRT14, KRT15, KRT16, KRT17, KRT18, KRT19, KRT2, KRT20, KRT222, KRT24, KRT25, KRT26, KRT27, KRT28, KRT3, KRT31, KRT32, KRT33A, KRT33B, KRT34, KRT35, KRT36, KRT37, KRT38, KRT39, KRT4, KRT40, KRT5, KRT6A, KRT6B, KRT6C
KRT7, KRT71, KRT72, KRT73, KRT74, KRT75, KRT76, KRT77, KRT78, KRT79, KRT8, KRT80, KRT81, KRT82, KRT83, KRT84, KRT85, KRT86, KRT9, KRTAP1-1, KRTAP10-1, KRTAP10-12, KRTAP10-2, KRTAP13-3, KRTAP19-3, KRTAP19-7, KRTAP2-1, KRTAP21-2, KRTAP3-2, KRTAP3-3, KRTAP4-1, KRTAP4-2, KRTAP4-8, KRTAP5-1, KRTAP5-11, KRTAP5-2, KRTAP5-3, KRTAP5-4, KRTAP5-7, KRTAP5-8, KRTAP5-9, KRTAP9-9, KRTCAP3, KRTDAP, KSR1, KTN1, KYAT1, KYAT3, KYNU, L1CAM
L1TD1, L3HYPDH, L3MBTL2, L3MBTL3, L3MBTL4, LACRT, LACTB, LACTB2, LAD1, LAGE3, LAIR1, LAIR2, LAMA1, LAMA2, LAMA3, LAMA4, LAMA5, LAMB1, LAMB2, LAMB3, LAMB4, LAMC1, LAMC2, LAMC3, LAMP1, LAMP2, LAMP3, LAMTOR1, LAMTOR2, LAMTOR3, LAMTOR4, LAMTOR5, LANCL1, LANCL2, LAP3, LAPTM4A, LAPTM4B, LAPTM5, LARGE2, LARP1, LARP1B, LARP4, LARP4B, LARP7, LARS1, LARS2, LAS1L, LASP1, LAT, LAT2
LBP, LBR, LCA5, LCAT, LCE1A, LCE1B, LCE1E, LCE1F, LCE3D, LCE4A, LCE5A, LCK, LCMT1, LCN1, LCN1P1, LCN2, LCN8, LCOR, LCP1, LCP2, LCT, LDAF1, LDB1, LDB3, LDHA, LDHAL6A, LDHAL6B, LDHB, LDHC, LDLR, LDLRAP1, LEF1, LELP1, LEMD3, LEPROT, LETM1, LFNG, LGALS1, LGALS2, LGALS3, LGALS3BP, LGALS4, LGALS7B, LGALS8, LGALS9, LGALS9B, LGI2, LGMN, LGR4, LGR6
LGSN, LHCGR, LHFPL2, LHFPL3, LHFPL6, LHPP, LHX3, LHX4, LHX6, LHX9, LIAS, LIF, LIFR, LIG1, LIG3, LILRA1, LILRA5, LILRA6, LILRB1, LILRB2, LILRB3, LILRB4, LIM2, LIMA1, LIMCH1, LIMD2, LIME1, LIMK2, LIMS1, LIMS2, LIN28B, LIN7A, LIN7B, LIN7C, LINC02875, LINC02915, LINC03040, LINGO3, LIPA, LIPC, LIPE, LIPG, LIPH, LIPK, LITAF, LIX1L, LLGL1, LLGL2, LLPH, LMAN1
LMAN2, LMAN2L, LMBR1L, LMBRD1, LMCD1, LMNA, LMNB1, LMNB2, LMO7, LMOD2, LMTK2, LMTK3, LMX1A, LNPEP, LNPK, LONP1, LONRF1, LONRF2, LONRF3, LOX, LOXHD1, LOXL1, LOXL2, LOXL3, LOXL4, LPA, LPAR2, LPAR4, LPAR6, LPCAT2, LPCAT3, LPCAT4, LPGAT1, LPIN1, LPIN3, LPL, LPO, LPP, LPXN, LRATD2, LRBA, LRCH1, LRCH4, LRFN2, LRFN3, LRG1, LRGUK, LRIF1, LRIG2, LRIT3
LRP1, LRP10, LRP11, LRP12, LRP1B, LRP2, LRP2BP, LRP3, LRP4, LRP5, LRP6, LRP8, LRPAP1, LRPPRC, LRRC1, LRRC10, LRRC15, LRRC17, LRRC25, LRRC26, LRRC30, LRRC36, LRRC37A, LRRC37A3, LRRC40, LRRC43, LRRC45, LRRC47, LRRC4B, LRRC51, LRRC56, LRRC57, LRRC59, LRRC7, LRRC75A, LRRC8A, LRRC8C, LRRC8D, LRRC8E, LRRCC1, LRRFIP1, LRRFIP2, LRRIQ1, LRRIQ3, LRRK1, LRRK2, LRRN4, LRRTM1, LRRTM2, LRSAM1
LRTM2, LSAMP, LSG1, LSM12, LSM14B, LSM2, LSM3, LSM6, LSM7, LSP1, LSR, LSS, LST1, LTA4H, LTB4R, LTB4R2, LTBP1, LTBP2, LTBP3, LTBP4, LTF, LTK, LTN1, LUC7L, LUC7L2, LUC7L3, LUM, LUZP1, LVRN, LXN, LY6D, LY6G6C, LY75, LY86, LY9, LYAR, LYN, LYNX1, LYPD3, LYPD6B, LYPLA1, LYPLA2, LYPLAL1, LYRM7, LYST, LYVE1, LYZ, LYZL2, LZTR1, LZTS2
M6PR, MAB21L2, MAB21L4, MACC1, MACF1, MACO1, MACROD1, MACROH2A1, MACROH2A2, MAD1L1, MAEA, MAFF, MAFG, MAG, MAGEA10, MAGEA4, MAGED2, MAGI1, MAGI2, MAGI3, MAGOH, MAGOHB, MAGT1, MAIP1, MAL2, MALT1, MAMDC2, MAML1, MAML2, MAML3, MAN1A1, MAN1A2, MAN1B1, MAN1C1, MAN2A1, MAN2A2, MAN2B1, MAN2B2, MAN2C1, MANBA, MANF, MAOA, MAOB, MAP1A, MAP1B, MAP1LC3A, MAP1LC3B, MAP1LC3B2, MAP1S, MAP2
MAP2K1, MAP2K2, MAP2K3, MAP2K4, MAP2K6, MAP2K7, MAP3K1, MAP3K10, MAP3K11, MAP3K12, MAP3K15, MAP3K19, MAP3K4, MAP3K5, MAP3K6, MAP3K7, MAP3K8, MAP3K9, MAP4, MAP4K2, MAP4K3, MAP4K4, MAP6, MAP7, MAP7D2, MAP7D3, MAPDA, MAPK1, MAPK11, MAPK13, MAPK14, MAPK1IP1L, MAPK3, MAPK7, MAPK8, MAPK8IP3, MAPK9, MAPKAP1, MAPKAPK2, MAPKAPK3, MAPKBP1, MAPRE1, MAPRE2, MAPRE3, MAPT, MARCHF2, MARCKS, MARCKSL1, MARCO, MARF1
MARK2, MARK3, MARS1, MARVELD2, MARVELD3, MASP1, MASP2, MAST1, MAST2, MAST3, MAST4, MASTL, MAT1A, MAT2A, MAT2B, MATK, MATN2, MATN3, MATR3, MAVS, MAZ, MB, MBD2, MBD3, MBD3L5, MBD5, MBD6, MBL2, MBLAC2, MBNL1, MBNL2, MBNL3, MBOAT7, MBP, MBTPS1, MC1R, MCAM, MCC, MCCC1, MCCC2, MCEMP1, MCF2, MCF2L, MCF2L2, MCHR1, MCHR2, MCL1, MCM10, MCM2, MCM3
MCM3AP, MCM4, MCM5, MCM6, MCM7, MCM8, MCMBP, MCOLN1, MCOLN2, MCPH1, MCTS1, MDC1, MDGA1, MDH1, MDH2, MDK, MDN1, MDP1, ME1, ME2, ME3, MEAK7, MECOM, MECP2, MECR, MED1, MED12L, MED13, MED14, MED15, MED16, MED17, MED20, MED23, MED25, MED30, MED4, MEF2A, MEF2C, MEF2D, MEGF10, MEGF11, MEGF6, MEGF8, MEGF9, MEIS1, MELTF, MEMO1, MEN1, MEOX1
MEP1A, MEPCE, MEPE, MERTK, MESP2, MEST, MET, METAP1, METAP2, METRNL, METTL1, METTL13, METTL16, METTL17, METTL24, METTL3, METTL6, MEX3A, MEX3B, MEX3C, MEX3D, MFAP2, MFAP4, MFAP5, MFF, MFGE8, MFN1, MFNG, MFSD1, MFSD10, MFSD12, MFSD4A, MFSD6, MFSD6L, MFSD8, MFSD9, MGA, MGAM, MGAT1, MGAT2, MGAT4A, MGAT5, MGAT5B, MGLL, MGMT, MGP, MGRN1, MGST1, MGST2, MGST3
MIA3, MIB2, MICA, MICAL1, MICAL3, MICALL1, MICB, MICU1, MID1, MID2, MIDN, MIEN1, MIER3, MIF, MIGA2, MINAR1, MINDY1, MINDY2, MINDY3, MINK1, MINPP1, MIOX, MIPEP, MIPOL1, MISP, MITD1, MKI67, MKLN1, MKRN1, MLANA, MLEC, MLF2, MLH1, MLH3, MLKL, MLLT3, MLLT6, MLNR, MLPH, MLST8, MLX, MLXIP, MMAB, MMD, MME, MMEL1, MMP1, MMP10, MMP11, MMP12
MMP13, MMP14, MMP15, MMP16, MMP2, MMP20, MMP21, MMP24, MMP25, MMP28, MMP3, MMP7, MMP8, MMP9, MMRN1, MMRN2, MMS19, MMUT, MN1, MNDA, MNS1, MOB1A, MOB1B, MOB2, MOB3A, MOB4, MOCS1, MOCS2, MOCS3, MOGS, MON2, MORC2, MORC3, MORC4, MORN1, MOS, MOSPD2, MOV10, MOV10L1, MPDU1, MPDZ, MPEG1, MPG, MPHOSPH6, MPHOSPH8, MPI, MPND, MPO, MPP1, MPP7
MPPE1, MPPED1, MPRIP, MPST, MPZL1, MPZL2, MRAS, MRC1, MRC2, MRE11, MREG, MRGPRF, MRI1, MRM1, MRM3, MROH1, MRPL12, MRPL23, MRPL32, MRPL41, MRPL43, MRPL45, MRPL49, MRPL52, MRPL58, MRPS17, MRPS18B, MRPS22, MRPS27, MRPS28, MRPS35, MRRF, MRTFA, MRTFB, MRTO4, MS4A1, MS4A10, MS4A7, MSC, MSH2, MSH3, MSH5, MSH6, MSI2, MSL1, MSLN, MSMO1, MSMP, MSN, MSRA
MSRB2, MSRB3, MST1, MST1R, MSX1, MT-ATP6, MT-CO2, MT-ND2, MT-ND4, MT1A, MT1B, MT1E, MT1F, MT1G, MT1X, MT2A, MT3, MTA1, MTA2, MTA3, MTAP, MTBP, MTCH1, MTCH2, MTCL2, MTERF1, MTF2, MTG1, MTHFD1, MTHFD1L, MTHFD2, MTHFD2L, MTHFR, MTHFS, MTIF2, MTIF3, MTM1, MTMR1, MTMR10, MTMR11, MTMR12, MTMR14, MTMR2, MTMR3, MTMR8, MTO1, MTOR, MTPAP, MTPN, MTR
MTREX, MTSS2, MTTP, MTUS2, MTX1, MTX2, MTX3, MUC1, MUC12, MUC13, MUC16, MUC17, MUC19, MUC2, MUC20, MUC21, MUC3A, MUC4, MUC5AC, MUC5B, MUC6, MUC7, MUCL1, MUCL3, MUL1, MUS81, MVB12A, MVB12B, MVD, MVK, MVP, MX1, MX2, MXRA5, MXRA7, MXRA8, MYADM, MYB, MYBBP1A, MYBL1, MYBPC2, MYCBP, MYCBP2, MYCBPAP, MYCN, MYD88, MYDGF, MYEF2, MYG1, MYH1
MYH10, MYH11, MYH13, MYH14, MYH15, MYH2, MYH3, MYH4, MYH6, MYH7, MYH7B, MYH8, MYH9, MYL1, MYL12A, MYL12B, MYL3, MYL6, MYL6B, MYL9, MYLK, MYLK2, MYLK3, MYLK4, MYNN, MYO10, MYO15A, MYO16, MYO18A, MYO18B, MYO1A, MYO1B, MYO1C, MYO1D, MYO1E, MYO1F, MYO1G, MYO3A, MYO3B, MYO5A, MYO5B, MYO5C, MYO6, MYO7A, MYO7B, MYO9A, MYO9B, MYOC, MYOF, MYOM1
MYOM2, MYOM3, MYORG, MYOZ2, MYPN, MYPOP, MYRF, MYT1L, MZB1, N4BP2, N4BP2L2, NAA10, NAA11, NAA15, NAA16, NAA20, NAA25, NAA30, NAA35, NAA50, NAAA, NAALAD2, NAB2, NACA, NACA2, NACC2, NADSYN1, NAE1, NAGA, NAGK, NAGLU, NAGS, NAIP, NALF2, NAMPT, NANS, NAP1L1, NAP1L2, NAP1L4, NAPA, NAPB, NAPEPLD, NAPG, NAPRT, NAPSA, NARS1, NASP, NAT1, NAT10, NAT14
NAT8, NAV1, NAV2, NAV3, NAXD, NAXE, NBAS, NBEA, NBEAL2, NBL1, NBN, NBPF14, NBR1, NCALD, NCAM1, NCAN, NCAPD2, NCAPD3, NCAPG, NCAPG2, NCAPH, NCAPH2, NCBP1, NCBP2, NCCRP1, NCDN, NCEH1, NCF2, NCF4, NCK1, NCK2, NCKAP1, NCKAP1L, NCKAP5, NCKAP5L, NCKIPSD, NCL, NCLN, NCOA1, NCOA2, NCOA3, NCOA4, NCOA5, NCOA6, NCOA7, NCOR1, NCOR2, NCR1, NCS1, NCSTN
NDE1, NDEL1, NDFIP1, NDFIP2, NDRG1, NDRG2, NDRG3, NDRG4, NDST1, NDST3, NDST4, NDUFA10, NDUFA11, NDUFA12, NDUFA4L2, NDUFAF4, NDUFB11, NDUFB9, NDUFC1, NDUFS1, NDUFS2, NDUFS3, NDUFS4, NDUFS7, NDUFS8, NDUFV1, NDUFV2, NEB, NEBL, NECAP2, NECTIN1, NECTIN2, NECTIN3, NECTIN4, NEDD1, NEDD4, NEDD4L, NEDD8, NEDD9, NEFH, NEFL, NEFM, NEIL1, NEK1, NEK10, NEK11, NEK3, NEK4, NEK7, NEK8
NEK9, NELFB, NELFCD, NELFE, NELL1, NEMF, NEO1, NES, NEU1, NEU4, NEURL3, NEURL4, NEUROD1, NEXMIF, NF1, NF2, NFAM1, NFASC, NFATC1, NFATC2, NFATC4, NFIA, NFIB, NFIL3, NFKB1, NFKB2, NFKBIE, NFRKB, NFX1, NFXL1, NGEF, NGF, NGFR, NGLY1, NGRN, NHERF1, NHERF2, NHLRC1, NHLRC2, NHLRC3, NHP2, NHS, NHSL1, NHSL3, NIBAN1, NIBAN2, NID1, NID2, NIF3L1, NIFK
NIM1K, NIN, NINJ1, NINJ2, NINL, NIP7, NIPA2, NIPBL, NIPSNAP1, NIPSNAP3A, NIT1, NIT2, NKAPL, NKD1, NKRF, NKTR, NKX2-1, NKX2-6, NKX3-2, NKX6-1, NLE1, NLGN1, NLGN2, NLGN3, NLGN4Y, NLN, NLRC4, NLRC5, NLRP10, NLRP11, NLRP13, NLRP4, NLRP7, NLRP8, NLRP9, NLRX1, NMBR, NMD3, NME1, NME2, NME3, NME7, NMRAL1, NMRK1, NMT1, NMT2, NNMT, NNT, NOA1, NOB1
NOBOX, NOC2L, NOD1, NOG, NOL11, NOL4, NOL4L, NOL6, NOL8, NOL9, NOLC1, NOM1, NOMO1, NOMO2, NOMO3, NONO, NOP10, NOP14, NOP16, NOP2, NOP53, NOP56, NOP58, NOP9, NOS1, NOS1AP, NOS3, NOSTRIN, NOTCH1, NOTCH2, NOTCH2NLA, NOTCH3, NOTCH4, NOTUM, NOX1, NOX3, NOX5, NPAT, NPC1, NPC1L1, NPC2, NPDC1, NPEPL1, NPEPPS, NPHP1, NPHP3, NPHS1, NPHS2, NPLOC4, NPM1
NPM3, NPNT, NPR1, NPR3, NPTN, NPTX1, NPVF, NPY1R, NQO1, NQO2, NR1D1, NR1H3, NR2C2, NR2E3, NR3C1, NRAS, NRBP1, NRBP2, NRCAM, NRDC, NRF1, NRG1, NRG2, NRG3, NRIP1, NRIP3, NRK, NRM, NRP1, NRP2, NRSN2, NRXN1, NRXN2, NRXN3, NSA2, NSD1, NSD2, NSD3, NSDHL, NSF, NSFL1C, NSMCE3, NSUN2, NSUN6, NT5C, NT5C1B, NT5C2, NT5C3A, NT5DC1, NT5DC3
NT5DC4, NT5E, NT5M, NTAQ1, NTF3, NTMT1, NTN1, NTN4, NTN5, NTPCR, NTRK1, NUAK2, NUB1, NUBP2, NUCB1, NUCB2, NUCKS1, NUDC, NUDCD1, NUDT1, NUDT12, NUDT15, NUDT16, NUDT16L1, NUDT18, NUDT19, NUDT2, NUDT21, NUDT4, NUDT5, NUDT9, NUMA1, NUMB, NUMBL, NUP107, NUP133, NUP153, NUP155, NUP160, NUP205, NUP210, NUP210L, NUP214, NUP35, NUP42, NUP43, NUP58, NUP85, NUP88, NUP93
NUP98, NUS1, NUSAP1, NUTF2, NUTM2A, NVL, NWD1, NWD2, NXF1, NXN, NXPE4, NXPH4, NYNRIN, NYX, OAF, OARD1, OAS2, OAS3, OAT, OBI1, OBSCN, OCA2, OCC1, OCEL1, OCIAD2, OCLN, OCRL, ODAD4, ODF2, OFD1, OGA, OGDH, OGDHL, OGFOD1, OGFOD2, OGFOD3, OGFR, OGG1, OGN, OGT, OIT3, OLA1, OLFM2, OLFM4, OLFML3, OLIG1, OLIG2, OLR1, OMD, ONECUT2
ONECUT3, OPA1, OPHN1, OPLAH, OPN1MW, OPN1MW2, OPN3, OPN4, OPRD1, OPRM1, OPTC, OPTN, OR10A7, OR10H5, OR10J1, OR10X1, OR11H2, OR11L1, OR12D3, OR13C2, OR13C5, OR1L6, OR2A4, OR2A5, OR2AE1, OR2AK2, OR2AP1, OR2B6, OR2C3, OR2D2, OR2G6, OR2J3, OR2L13, OR2L2, OR2T34, OR2T8, OR2W3, OR4C16, OR4K1, OR4N2, OR51F1, OR52A1, OR52B6, OR52R1, OR5A2, OR5AP2, OR5D13, OR5H2, OR6C3, OR6P1
OR6X1, OR6Y1, OR8A1, OR8B2, OR8D4, OR8S1, ORAI1, ORAI2, ORC1, ORC5, ORM1, ORM2, ORMDL3, OS9, OSBP, OSBP2, OSBPL10, OSBPL1A, OSBPL3, OSBPL5, OSBPL6, OSBPL7, OSBPL8, OSBPL9, OSCAR, OSCP1, OSGEP, OSM, OSMR, OSR2, OSTC, OSTF1, OTC, OTOA, OTOF, OTOG, OTOL1, OTOP1, OTOP3, OTUB1, OTUD1, OTUD7A, OTUD7B, OTULIN, OVCA2, OVCH1, OVCH2, OVGP1, OXA1L, OXCT1
OXNAD1, OXR1, OXSR1, OXT, OXTR, P2RX1, P2RX2, P2RX4, P2RX5, P2RX6, P2RX7, P2RY11, P2RY2, P3H1, P4HA1, P4HB, P4HTM, PA2G4, PAAF1, PABIR1, PABIR3, PABPC1, PABPC1L, PABPC1L2A, PABPC3, PABPC4, PABPC5, PABPN1, PACC1, PACS1, PACS2, PACSIN2, PACSIN3, PADI1, PADI2, PADI3, PADI4, PAF1, PAFAH1B1, PAFAH1B2, PAFAH1B3, PAFAH2, PAG1, PAGE2, PAGE5, PAH, PAICS, PAIP1, PAK1, PAK2
PAK3, PAK4, PAK5, PAK6, PALB2, PALD1, PALLD, PALM, PALM2AKAP2, PALS1, PALS2, PAM, PAMR1, PAN2, PAN3, PANK1, PANK2, PANK4, PANX1, PANX2, PAPLN, PAPOLA, PAPOLB, PAPOLG, PAPPA, PAPPA-AS1, PAPPA2, PAPSS1, PAPSS2, PAQR6, PARD3, PARD3B, PARD6B, PARG, PARK7, PARL, PARN, PARP1, PARP10, PARP12, PARP14, PARP15, PARP16, PARP4, PARP6, PARP8, PARP9, PARVA, PARVB, PARVG
PASK, PATE1, PATJ, PATL1, PATZ1, PAX1, PAX2, PAX9, PBDC1, PBLD, PBRM1, PBX1, PBX2, PBX3, PBXIP1, PC, PCBD1, PCBD2, PCBP1, PCBP2, PCBP3, PCBP4, PCCA, PCCB, PCDH1, PCDH12, PCDH17, PCDH20, PCDH8, PCDHA10, PCDHA11, PCDHA3, PCDHA5, PCDHA9, PCDHAC1, PCDHAC2, PCDHB16, PCDHB3, PCDHGA2, PCDHGA5, PCDHGB1, PCDHGB4, PCDHGB5, PCDHGB7, PCDHGC3, PCDHGC4, PCDHGC5, PCF11, PCGF3, PCID2
PCIF1, PCK1, PCK2, PCLO, PCM1, PCMT1, PCMTD2, PCNA, PCNP, PCNT, PCNX3, PCNX4, PCOLCE, PCOLCE2, PCSK1N, PCSK4, PCSK5, PCSK6, PCSK9, PCYOX1, PCYOX1L, PCYT1B, PCYT2, PDAP1, PDCD10, PDCD11, PDCD1LG2, PDCD2, PDCD2L, PDCD4, PDCD5, PDCD6, PDCD6IP, PDCL, PDCL3, PDE10A, PDE11A, PDE12, PDE1C, PDE2A, PDE3A, PDE4B, PDE4D, PDE4DIP, PDE5A, PDE6A, PDE6C, PDE8A, PDE8B, PDE9A
PDF, PDGFA, PDGFC, PDGFD, PDGFRA, PDGFRB, PDGFRL, PDHA1, PDHA2, PDHB, PDIA2, PDIA3, PDIA4, PDIA5, PDIA6, PDK3, PDLIM1, PDLIM2, PDLIM4, PDLIM5, PDLIM7, PDP1, PDPK1, PDPR, PDS5A, PDS5B, PDXDC1, PDXK, PDXP, PDYN, PDZD2, PDZD4, PDZD7, PDZK1, PDZK1IP1, PDZRN4, PEA15, PEAK1, PEAR1, PEBP1, PEBP4, PECAM1, PEDS1, PEF1, PEG10, PEG3, PELI1, PELI2, PELO, PELP1
PEMT, PENK, PEPD, PER1, PER3, PERP, PES1, PEX1, PEX11G, PEX14, PEX3, PEX5, PF4V1, PFAS, PFDN1, PFDN2, PFDN4, PFDN5, PFDN6, PFKFB1, PFKFB2, PFKFB3, PFKFB4, PFKL, PFKM, PFKP, PFN1, PFN2, PGA3, PGAM1, PGAM2, PGAM4, PGAM5, PGAP1, PGAP6, PGBD2, PGBD5, PGC, PGCKA1, PGD, PGGHG, PGGT1B, PGK1, PGK2, PGLS, PGLYRP1, PGLYRP2, PGM1, PGM2, PGM2L1
PGM3, PGM5, PGP, PGRMC1, PGRMC2, PHACTR2, PHACTR3, PHACTR4, PHAF1, PHB1, PHB2, PHC1, PHC2, PHETA1, PHEX, PHF1, PHF10, PHF12, PHF14, PHF20, PHF23, PHF3, PHF5A, PHF6, PHF7, PHF8, PHGDH, PHIP, PHKA1, PHKA2, PHKB, PHLDA1, PHLDA2, PHLDA3, PHLDB1, PHLDB2, PHLPP1, PHOSPHO1, PHPT1, PHRF1, PHTF1, PHYHD1, PI15, PI4K2A, PI4KA, PI4KB, PIAS3, PIBF1, PICALM, PID1
PIEZO1, PIF1, PIGH, PIGK, PIGR, PIGS, PIGT, PIGW, PIH1D1, PIH1D2, PIK3C2A, PIK3C2B, PIK3C2G, PIK3C3, PIK3CA, PIK3CB, PIK3CD, PIK3CG, PIK3IP1, PIK3R1, PIK3R2, PIK3R4, PIK3R5, PILRA, PIM1, PIMREG, PIN1, PIN4, PINX1, PIP, PIP4K2A, PIP4K2B, PIP4K2C, PIP4P1, PIP4P2, PIP5K1A, PIP5K1C, PIPOX, PIR, PITHD1, PITPNA, PITPNB, PITPNM1, PITPNM2, PITPNM3, PITRM1, PITX3, PIWIL1, PIWIL2, PIWIL4
PJA1, PKD1, PKD1L1, PKD1L2, PKD1L3, PKD2, PKD2L2, PKDREJ, PKHD1, PKHD1L1, PKLR, PKM, PKN1, PKN2, PKN3, PKP1, PKP2, PKP3, PKP4, PLA1A, PLA2G15, PLA2G2A, PLA2G3, PLA2G4A, PLA2G4B, PLA2G4D, PLA2G6, PLA2G7, PLA2R1, PLAA, PLAT, PLAU, PLAUR, PLB1, PLBD1, PLBD2, PLCB1, PLCB2, PLCB3, PLCB4, PLCD1, PLCD3, PLCE1, PLCG1, PLCG2, PLCH1, PLCH2, PLCL1, PLCL2, PLCXD3
PLD1, PLD2, PLD3, PLEC, PLEK, PLEK2, PLEKHA1, PLEKHA2, PLEKHA3, PLEKHA4, PLEKHA5, PLEKHA7, PLEKHB1, PLEKHB2, PLEKHF1, PLEKHF2, PLEKHG1, PLEKHG2, PLEKHG3, PLEKHG4, PLEKHG4B, PLEKHH1, PLEKHM2, PLEKHN1, PLEKHO1, PLEKHO2, PLG, PLIN2, PLIN3, PLIN4, PLIN5, PLK1, PLK2, PLK4, PLLP, PLOD1, PLOD2, PLOD3, PLP1, PLP2, PLPBP, PLPP1, PLPP2, PLPP3, PLPPR1, PLPPR2, PLRG1, PLS1, PLS3, PLSCR1
PLSCR3, PLSCR4, PLTP, PLVAP, PLXDC2, PLXNA1, PLXNA2, PLXNA3, PLXNA4, PLXNB1, PLXNB2, PLXNB3, PLXNC1, PLXND1, PM20D1, PM20D2, PMEL, PMEPA1, PMF1, PMFBP1, PML, PMM2, PMPCA, PMPCB, PMS2, PMVK, PNCK, PNISR, PNKD, PNKP, PNLIPRP2, PNMT, PNN, PNO1, PNP, PNPLA1, PNPLA2, PNPLA3, PNPLA5, PNPLA6, PNPLA7, PNPLA8, PNPO, PNPT1, PODN, PODXL, POF1B, POFUT1, POFUT2, POGLUT1
POGZ, POLB, POLD1, POLD2, POLE, POLG, POLH, POLL, POLM, POLN, POLQ, POLR1A, POLR1B, POLR1C, POLR1D, POLR1E, POLR1G, POLR2A, POLR2B, POLR2C, POLR2E, POLR2F, POLR2G, POLR2H, POLR2L, POLR3A, POLR3B, POLR3C, POLR3E, POLRMT, POM121, POMGNT1, POMT2, PON1, PON2, PON3, POP1, POP4, POR, POSTN, POTEA, POTEC, POTEE, POTEF, POTEI, POTEJ, POTEKP, POTEM, POU2F1, POU2F2
POU3F1, POU4F2, POU4F3, PPA1, PPA2, PPARD, PPARG, PPAT, PPCS, PPDPF, PPEF1, PPFIA1, PPFIA2, PPFIA3, PPFIA4, PPFIBP1, PPFIBP2, PPIA, PPIAL4A, PPIAL4C, PPIAL4G, PPIB, PPIC, PPID, PPIE, PPIF, PPIG, PPIH, PPIL1, PPIL3, PPIP5K1, PPIP5K2, PPL, PPM1A, PPM1B, PPM1F, PPM1G, PPM1H, PPM1L, PPM1M, PPME1, PPP1CA, PPP1CB, PPP1CC, PPP1R10, PPP1R12A, PPP1R12B, PPP1R12C, PPP1R13B, PPP1R13L
PPP1R14B, PPP1R16A, PPP1R16B, PPP1R18, PPP1R21, PPP1R26, PPP1R37, PPP1R3A, PPP1R3F, PPP1R7, PPP1R8, PPP1R9A, PPP1R9B, PPP2CA, PPP2CB, PPP2R1A, PPP2R1B, PPP2R2A, PPP2R2B, PPP2R2C, PPP2R2D, PPP2R3C, PPP2R5A, PPP2R5C, PPP2R5D, PPP2R5E, PPP3CA, PPP3CB, PPP3CC, PPP3R1, PPP4C, PPP4R1, PPP4R4, PPP5C, PPP6C, PPP6R1, PPP6R2, PPP6R3, PPRC1, PPT1, PPT2, PPWD1, PRAM1, PRAMEF2, PRCD, PRCP, PRDM1, PRDM10, PRDM13, PRDM15
PRDM16, PRDM6, PRDM8, PRDM9, PRDX1, PRDX2, PRDX3, PRDX4, PRDX5, PRDX6, PREB, PRELP, PREP, PREPL, PREX1, PREX2, PRF1, PRG2, PRG4, PRH2, PRICKLE4, PRIM1, PRKAA1, PRKAA2, PRKAB1, PRKACA, PRKACB, PRKACG, PRKAG1, PRKAG2, PRKAG3, PRKAR1A, PRKAR2A, PRKAR2B, PRKCA, PRKCB, PRKCD, PRKCE, PRKCG, PRKCH, PRKCI, PRKCQ, PRKCSH, PRKCZ, PRKD1, PRKD2, PRKD3, PRKDC, PRKG2, PRKRA
PRKRIP1, PRMT1, PRMT5, PRMT8, PRNP, PROCA1, PROCR, PROM1, PROM2, PROS1, PROX2, PROZ, PRPF18, PRPF19, PRPF3, PRPF31, PRPF38A, PRPF38B, PRPF39, PRPF4, PRPF40A, PRPF6, PRPF8, PRPH, PRPH2, PRPS1, PRPS1L1, PRPS2, PRPSAP1, PRPSAP2, PRR12, PRR14L, PRR23C, PRR27, PRR4, PRR5L, PRRC1, PRRC2A, PRRC2B, PRRC2C, PRRG1, PRRT4, PRRX2, PRSS1, PRSS16, PRSS2, PRSS22, PRSS23, PRSS3, PRSS36
PRSS55, PRSS57, PRSS8, PRTFDC1, PRTN3, PRUNE1, PRUNE2, PRX, PRXL2A, PRXL2B, PSAP, PSAT1, PSCA, PSD, PSD2, PSD3, PSD4, PSEN1, PSEN2, PSG4, PSG5, PSIP1, PSKH1, PSKH2, PSMA1, PSMA2, PSMA3, PSMA4, PSMA5, PSMA6, PSMA7, PSMA8, PSMB1, PSMB10, PSMB11, PSMB2, PSMB3, PSMB4, PSMB5, PSMB6, PSMB7, PSMB8, PSMB9, PSMC1, PSMC2, PSMC3, PSMC4, PSMC5, PSMC6, PSMD1
PSMD10, PSMD11, PSMD12, PSMD13, PSMD14, PSMD2, PSMD3, PSMD4, PSMD5, PSMD6, PSMD7, PSMD8, PSMD9, PSME1, PSME2, PSME3, PSME4, PSMF1, PSMG1, PSMG2, PSMG3, PSMG4, PSPC1, PSPH, PSTPIP1, PSTPIP2, PTBP1, PTBP2, PTBP3, PTCD2, PTCH1, PTCH2, PTCHD1, PTCHD4, PTDSS1, PTEN, PTER, PTGDR, PTGDS, PTGER4, PTGES2, PTGES3, PTGFR, PTGFRN, PTGIR, PTGR1, PTGR2, PTGR3, PTGS1, PTGS2

Category: Exosomes (part 2 of 3)